Relations of Homo sapiens NUDT16 in KEGG, through Pathway Commons
Pathway Commons derived these pairs by rule from the database's reactions. Any PMIDs belong to those reactions, and may not test the pair.

NUDT16 catalyses a step that follows the step catalysed by PCK2; PFKP; SUCLA2; SUCLG1; SUCLG2; UCK1.